activated CDC42 kinase 1
KEGG ortholog K08886
Symbol: TNK2, ACK1
EC: 2.7.10.2, 2.7.11.1

Functional classification:
* KEGG Orthology (KO) > Brite Hierarchies > Protein families: metabolism > Protein kinases
* Enzymes > 2. Transferases > 2.7  Transferring phosphorus-containing groups > 2.7.10  Protein-tyrosine kinases > 2.7.10.2  non-specific protein-tyrosine kinase
* Enzymes > 2. Transferases > 2.7  Transferring phosphorus-containing groups > 2.7.11  Protein-serine/threonine kinases > 2.7.11.1  non-specific serine/threonine protein kinase
* Protein kinases > Non-receptor tyrosine kinases > ACK family

Genes in model organisms:
* Homo sapiens (human): TNK2
* Mus musculus (house mouse): Tnk2
* Drosophila melanogaster (fruit fly): Ack
* Caenorhabditis elegans (nematode): sid-3
* Rattus norvegicus (rat): Tnk2
* Danio rerio (zebrafish): tnk2a, tnk2b

Cross-references:
* GO: 0004715 0004712

References:
* Manser E et al. A non-receptor tyrosine kinase that inhibits the GTPase activity of p21cdc42. Nature 363:364-7 (1993) PMID:8497321
